Subunit: CELSR1
Organism: Homo sapiens

Complexes listed under this subunit:
- CELSR1 x2 [PDB; PDB:8d40, PDB:7sz8]